Published model iMA945: Transport, Inner Membrane (part 2 of 2)
Organism: an organism that the file does not name
270 reactions.
The model file names no subsystems; reactions are grouped by the subsystem or pathway that their identifiers have in BiGG, VMH, KEGG or MetaCyc, so a group may be only a fragment of its pathway.

- atp [cytoplasm] + h2o [cytoplasm] + kdo2lipid4 [cytoplasm] → adp [cytoplasm] + h [cytoplasm] + kdo2lipid4 [periplasm] + pi [cytoplasm]. KDO(2)-lipid IV A transport via ABC system (periplasm), no gene assigned.
- h [periplasm] + lcts [cytoplasm] → h [cytoplasm] + lcts [periplasm]. Lactose transport via proton aniport (periplasm), no gene assigned.
- atp [cytoplasm] + h2o [cytoplasm] + leu-L [periplasm] → adp [cytoplasm] + h [cytoplasm] + leu-L [cytoplasm] + pi [cytoplasm]. L-leucine transport via ABC system (periplasm), no gene assigned.
- h [periplasm] + leu-L [periplasm] ⇌ h [cytoplasm] + leu-L [cytoplasm]. L-leucine reversible transport via proton symport (periplasm), no gene assigned.
- h [periplasm] + lyx-L [periplasm] → h [cytoplasm] + lyx-L [cytoplasm]. L-Lyxose transport via proton symport (periplasm), no gene assigned.
- 2 h [periplasm] + mal-D [periplasm] → 2 h [cytoplasm] + mal-D [cytoplasm]. D-Malate transport via proton symport (2 H) (periplasm), no gene assigned.
- 2 h [periplasm] + mal-L [periplasm] → 2 h [cytoplasm] + mal-L [cytoplasm]. Malate transport via proton symport (2 H) (periplasm), no gene assigned.
- 3 h [periplasm] + mal-L [periplasm] → 3 h [cytoplasm] + mal-L [cytoplasm]. Malate transport via proton symport (3 H) (periplasm), no gene assigned.
- atp [cytoplasm] + h2o [cytoplasm] + malt [periplasm] → adp [cytoplasm] + h [cytoplasm] + malt [cytoplasm] + pi [cytoplasm]. maltose transport via ABC system (periplasm) (EC 3.6.3.19), no gene assigned.
- atp [cytoplasm] + h2o [cytoplasm] + malthx [periplasm] → adp [cytoplasm] + h [cytoplasm] + malthx [cytoplasm] + pi [cytoplasm]. maltohexaose transport via ABC system (periplasm), no gene assigned.
- atp [cytoplasm] + h2o [cytoplasm] + maltpt [periplasm] → adp [cytoplasm] + h [cytoplasm] + maltpt [cytoplasm] + pi [cytoplasm]. maltopentaose transport via ABC system (periplasm), no gene assigned.
- atp [cytoplasm] + h2o [cytoplasm] + malttr [periplasm] → adp [cytoplasm] + h [cytoplasm] + malttr [cytoplasm] + pi [cytoplasm]. Maltotriose transport via ABC system (periplasm) (EC 3.6.3), no gene assigned.
- atp [cytoplasm] + h2o [cytoplasm] + maltttr [periplasm] → adp [cytoplasm] + h [cytoplasm] + maltttr [cytoplasm] + pi [cytoplasm]. maltotetraose transport via ABC system (periplasm) (EC 3.6.3), no gene assigned.
- man6p [periplasm] + 2 pi [cytoplasm] → man6p [cytoplasm] + 2 pi [periplasm]. Mannose-6-phosphate transport via phosphate antiport (periplasm), no gene assigned.
- atp [cytoplasm] + h2o [cytoplasm] + met-L [periplasm] → adp [cytoplasm] + h [cytoplasm] + met-L [cytoplasm] + pi [cytoplasm]. L-methionine transport via ABC system (periplasm), no gene assigned.
- atp [cytoplasm] + h2o [cytoplasm] + met-D [periplasm] → adp [cytoplasm] + h [cytoplasm] + met-D [cytoplasm] + pi [cytoplasm]. D-methionine transport via ABC system (periplasm), no gene assigned.
- atp [cytoplasm] + h2o [cytoplasm] + metsox-S-L [periplasm] → adp [cytoplasm] + h [cytoplasm] + metsox-S-L [cytoplasm] + pi [cytoplasm]. L-methionine S-oxide transport via ABC system (periplasm), no gene assigned.
- atp [cytoplasm] + h2o [cytoplasm] + metsox-R-L [periplasm] → adp [cytoplasm] + h [cytoplasm] + metsox-R-L [cytoplasm] + pi [cytoplasm]. L-methionine R-oxide transport via ABC system (periplasm), no gene assigned.
- h [periplasm] + mn2 [periplasm] → h [cytoplasm] + mn2 [cytoplasm]. manganese (Mn+2) transport in via proton symport (periplasm), no gene assigned.
- nac [periplasm] → nac [cytoplasm]. Nicotinic acid uptake (periplasm), no gene assigned.
- nmn [periplasm] → nmn [cytoplasm]. NMN permease (periplasm), no gene assigned.
- h2o [cytoplasm] + nmn [periplasm] → h [cytoplasm] + ncam [cytoplasm] + r5p [cytoplasm]. NMN transport via NMN glycohydrolase (periplasm) (EC 3.2.2.14), no gene assigned.
- 2 h [periplasm] + orot [periplasm] → 2 h [cytoplasm] + orot [cytoplasm]. Orotate transport via proton symport (2 H) (periplasm), no gene assigned.
- atp [cytoplasm] + h2o [cytoplasm] + pa120 [cytoplasm] → adp [cytoplasm] + h [cytoplasm] + pa120 [periplasm] + pi [cytoplasm]. phosphatidate transport via ABC system (n-C12:0, periplasm), no gene assigned.
- atp [cytoplasm] + h2o [cytoplasm] + pa140 [cytoplasm] → adp [cytoplasm] + h [cytoplasm] + pa140 [periplasm] + pi [cytoplasm]. phosphatidate transport via ABC system (n-C14:0, periplasm), no gene assigned.
- atp [cytoplasm] + h2o [cytoplasm] + pa141 [cytoplasm] → adp [cytoplasm] + h [cytoplasm] + pa141 [periplasm] + pi [cytoplasm]. phosphatidate transport via ABC system (n-C14:1, periplasm), no gene assigned.
- atp [cytoplasm] + h2o [cytoplasm] + pa160 [cytoplasm] → adp [cytoplasm] + h [cytoplasm] + pa160 [periplasm] + pi [cytoplasm]. phosphatidate transport via ABC system (n-C16:0, periplasm), no gene assigned.
- atp [cytoplasm] + h2o [cytoplasm] + pa161 [cytoplasm] → adp [cytoplasm] + h [cytoplasm] + pa161 [periplasm] + pi [cytoplasm]. phosphatidate transport via ABC system (n-C16:1, periplasm), no gene assigned.
- atp [cytoplasm] + h2o [cytoplasm] + pa180 [cytoplasm] → adp [cytoplasm] + h [cytoplasm] + pa180 [periplasm] + pi [cytoplasm]. phosphatidate transport via ABC system (n-C18:0, periplasm), no gene assigned.
- atp [cytoplasm] + h2o [cytoplasm] + pa181 [cytoplasm] → adp [cytoplasm] + h [cytoplasm] + pa181 [periplasm] + pi [cytoplasm]. phosphatidate transport via ABC system (n-C18:1, periplasm), no gene assigned.
- h [periplasm] + pacald [periplasm] ⇌ h [cytoplasm] + pacald [cytoplasm]. phenylacetaldehyde reversible transport via proton symport (periplasmTransport, Inner Membrane, no gene assigned.
- atp [cytoplasm] + h2o [cytoplasm] + pe120 [cytoplasm] → adp [cytoplasm] + h [cytoplasm] + pe120 [periplasm] + pi [cytoplasm]. phosphatidylethanolamine transport via ABC system (n-C12:0, periplasmTransport, Inner Membrane, no gene assigned.
- atp [cytoplasm] + h2o [cytoplasm] + pe140 [cytoplasm] → adp [cytoplasm] + h [cytoplasm] + pe140 [periplasm] + pi [cytoplasm]. phosphatidylethanolamine transport via ABC system (n-C14:0, periplasmTransport, Inner Membrane, no gene assigned.
- atp [cytoplasm] + h2o [cytoplasm] + pe141 [cytoplasm] → adp [cytoplasm] + h [cytoplasm] + pe141 [periplasm] + pi [cytoplasm]. phosphatidylethanolamine transport via ABC system (n-C14:1, periplasmTransport, Inner Membrane, no gene assigned.
- atp [cytoplasm] + h2o [cytoplasm] + pe160 [cytoplasm] → adp [cytoplasm] + h [cytoplasm] + pe160 [periplasm] + pi [cytoplasm]. phosphatidylethanolamine transport via ABC system (n-C16:0, periplasmTransport, Inner Membrane, no gene assigned.
- atp [cytoplasm] + h2o [cytoplasm] + pe161 [cytoplasm] → adp [cytoplasm] + h [cytoplasm] + pe161 [periplasm] + pi [cytoplasm]. phosphatidylethanolamine transport via ABC system (n-C16:1, periplasmTransport, Inner Membrane, no gene assigned.
- atp [cytoplasm] + h2o [cytoplasm] + pe180 [cytoplasm] → adp [cytoplasm] + h [cytoplasm] + pe180 [periplasm] + pi [cytoplasm]. phosphatidylethanolamine transport via ABC system (n-C18:0, periplasmTransport, Inner Membrane, no gene assigned.
- atp [cytoplasm] + h2o [cytoplasm] + pe181 [cytoplasm] → adp [cytoplasm] + h [cytoplasm] + pe181 [periplasm] + pi [cytoplasm]. phosphatidylethanolamine transport via ABC system (n-C18:1, periplasmTransport, Inner Membrane, no gene assigned.
- h [periplasm] + pep [periplasm] → h [cytoplasm] + pep [cytoplasm]. Phosphoenolpyruvate transport in via proton symport (periplasm), no gene assigned.
- acgam [periplasm] + pep [cytoplasm] → acgam6p [cytoplasm] + pyr [cytoplasm]. N-Acetyl-D-glucosamine transport via PEP:Pyr PTS  (periplasm), no gene assigned.
- h [periplasm] + pyr [periplasm] ⇌ h [cytoplasm] + pyr [cytoplasm]. pyruvate reversible transport via proton symport (periplasm), no gene assigned.
- acmana [periplasm] + pep [cytoplasm] → acmanap [cytoplasm] + pyr [cytoplasm]. N-acetyl-D-mannosamine transport via PTS  (periplasm), no gene assigned.
- acmum [periplasm] + pep [cytoplasm] → acmum6p [cytoplasm] + pyr [cytoplasm]. N-acetylmuramate transport via PEP:Pyr PTS (periplasm), no gene assigned.
- arbt [periplasm] + pep [cytoplasm] → arbt6p [cytoplasm] + pyr [cytoplasm]. arbutin transport via PEP:Pyr PTS (periplasm), no gene assigned.
- ascb-L [periplasm] + pep [cytoplasm] → ascb6p [cytoplasm] + pyr [cytoplasm]. L-ascorbate transport via PEP:Pyr PTS (periplasm), no gene assigned.
- fru [periplasm] + pep [cytoplasm] → f6p [cytoplasm] + pyr [cytoplasm]. Fructose transport via PEP:Pyr PTS (f6p generating) (periplasm), no gene assigned.
- fru [periplasm] + pep [cytoplasm] → f1p [cytoplasm] + pyr [cytoplasm]. D-fructose transport via PEP:Pyr PTS (periplasm), no gene assigned.
- galt [periplasm] + pep [cytoplasm] → galt1p [cytoplasm] + pyr [cytoplasm]. Galactitol transport via PEP:Pyr PTS (periplasm), no gene assigned.
- gam [periplasm] + pep [cytoplasm] → gam6p [cytoplasm] + pyr [cytoplasm]. D-glucosamine transport via PEP:Pyr PTS (periplasm), no gene assigned.
- glc-D [periplasm] + pep [cytoplasm] → g6p [cytoplasm] + pyr [cytoplasm]. D-glucose transport via PEP:Pyr PTS (periplasm), no gene assigned.
- malt [periplasm] + pep [cytoplasm] → malt6p [cytoplasm] + pyr [cytoplasm]. maltose transport via PEP:Pyr PTS (periplasm), no gene assigned.
- manglyc [periplasm] + pep [cytoplasm] → man6pglyc [cytoplasm] + pyr [cytoplasm]. 2-O-alpha-mannosyl-D-glycerate transport via PEP:Pyr PTS (periplasm), no gene assigned.
- man [periplasm] + pep [cytoplasm] → man6p [cytoplasm] + pyr [cytoplasm]. D-mannose transport via PEP:Pyr PTS (periplasm), no gene assigned.
- mnl [periplasm] + pep [cytoplasm] → mnl1p [cytoplasm] + pyr [cytoplasm]. mannitol transport via PEP:Pyr PTS (periplasm), no gene assigned.
- pep [cytoplasm] + sbt-D [periplasm] → pyr [cytoplasm] + sbt6p [cytoplasm]. D-sorbitol transport via PEP:Pyr PTS (periplasm), no gene assigned.
- pep [cytoplasm] + sucr [periplasm] → pyr [cytoplasm] + suc6p [cytoplasm]. sucrose transport via PEP:Pyr  (periplasm), no gene assigned.
- pep [cytoplasm] + tre [periplasm] → pyr [cytoplasm] + tre6p [cytoplasm]. trehalose transport via PEP:Pyr PTS (periplasm) (EC 2.7.1.69), no gene assigned.
- atp [cytoplasm] + h2o [cytoplasm] + pg120 [cytoplasm] → adp [cytoplasm] + h [cytoplasm] + pg120 [periplasm] + pi [cytoplasm]. phosphatidylglycerol transport via ABC system (n-C12:0, periplasm), no gene assigned.
- atp [cytoplasm] + h2o [cytoplasm] + pg140 [cytoplasm] → adp [cytoplasm] + h [cytoplasm] + pg140 [periplasm] + pi [cytoplasm]. phosphatidylglycerol transport via ABC system (n-C14:0, periplasm), no gene assigned.
- atp [cytoplasm] + h2o [cytoplasm] + pg141 [cytoplasm] → adp [cytoplasm] + h [cytoplasm] + pg141 [periplasm] + pi [cytoplasm]. phosphatidylglycerol transport via ABC system (n-C14:1, periplasm), no gene assigned.
- atp [cytoplasm] + h2o [cytoplasm] + pg160 [cytoplasm] → adp [cytoplasm] + h [cytoplasm] + pg160 [periplasm] + pi [cytoplasm]. phosphatidylglycerol transport via ABC system (n-C16:0, periplasm), no gene assigned.
- atp [cytoplasm] + h2o [cytoplasm] + pg161 [cytoplasm] → adp [cytoplasm] + h [cytoplasm] + pg161 [periplasm] + pi [cytoplasm]. phosphatidylglycerol transport via ABC system (n-C16:1, periplasm), no gene assigned.
- atp [cytoplasm] + h2o [cytoplasm] + pg180 [cytoplasm] → adp [cytoplasm] + h [cytoplasm] + pg180 [periplasm] + pi [cytoplasm]. phosphatidylglycerol transport via ABC system (n-C18:0, periplasm), no gene assigned.
- atp [cytoplasm] + h2o [cytoplasm] + pg181 [cytoplasm] → adp [cytoplasm] + h [cytoplasm] + pg181 [periplasm] + pi [cytoplasm]. phosphatidylglycerol transport via ABC system (n-C18:1, periplasm), no gene assigned.
- atp [cytoplasm] + h2o [cytoplasm] + pgp120 [cytoplasm] → adp [cytoplasm] + h [cytoplasm] + pgp120 [periplasm] + pi [cytoplasm]. phosphatidylglycerophosphate transport via ABC system (n-C12:0, periplasm), no gene assigned.
- atp [cytoplasm] + h2o [cytoplasm] + pgp140 [cytoplasm] → adp [cytoplasm] + h [cytoplasm] + pgp140 [periplasm] + pi [cytoplasm]. phosphatidylglycerophosphate transport via ABC system (n-C14:0, periplasm), no gene assigned.
- atp [cytoplasm] + h2o [cytoplasm] + pgp141 [cytoplasm] → adp [cytoplasm] + h [cytoplasm] + pgp141 [periplasm] + pi [cytoplasm]. phosphatidylglycerophosphate transport via ABC system (n-C14:1, periplasm), no gene assigned.
- atp [cytoplasm] + h2o [cytoplasm] + pgp160 [cytoplasm] → adp [cytoplasm] + h [cytoplasm] + pgp160 [periplasm] + pi [cytoplasm]. phosphatidylglycerophosphate transport via ABC system (n-C16:0, periplasm), no gene assigned.
- atp [cytoplasm] + h2o [cytoplasm] + pgp161 [cytoplasm] → adp [cytoplasm] + h [cytoplasm] + pgp161 [periplasm] + pi [cytoplasm]. phosphatidylglycerophosphate transport via ABC system (n-C16:1, periplasm), no gene assigned.
- atp [cytoplasm] + h2o [cytoplasm] + pgp180 [cytoplasm] → adp [cytoplasm] + h [cytoplasm] + pgp180 [periplasm] + pi [cytoplasm]. phosphatidylglycerophosphate transport via ABC system (n-C18:0, periplasm), no gene assigned.
- atp [cytoplasm] + h2o [cytoplasm] + pgp181 [cytoplasm] → adp [cytoplasm] + h [cytoplasm] + pgp181 [periplasm] + pi [cytoplasm]. phosphatidylglycerophosphate transport via ABC system (n-C18:1, periplasm), no gene assigned.
- h [periplasm] + phe-L [periplasm] ⇌ h [cytoplasm] + phe-L [cytoplasm]. L-phenylalanine reversible transport via proton symport (periplasm), no gene assigned.
- na1 [periplasm] + pnto-R [periplasm] → na1 [cytoplasm] + pnto-R [cytoplasm]. Pantothenate sodium symporter (periplasm), no gene assigned.
- ppal [cytoplasm] ⇌ ppal [periplasm]. propanal transport via channel (periplasm), no gene assigned.
- na1 [periplasm] + ppa [periplasm] → na1 [cytoplasm] + ppa [cytoplasm]. Na+/Propionate symporter (periplasm), no gene assigned.
- h [periplasm] + pppn [periplasm] ⇌ h [cytoplasm] + pppn [cytoplasm]. 3-phenylpropionate transport via proton symport, reversible (periplasm), no gene assigned.
- atp [cytoplasm] + h2o [cytoplasm] + pro-L [periplasm] → adp [cytoplasm] + h [cytoplasm] + pi [cytoplasm] + pro-L [cytoplasm]. L-proline transport via ABC system (periplasm), no gene assigned.
- atp [cytoplasm] + h2o [cytoplasm] + progly [periplasm] → adp [cytoplasm] + h [cytoplasm] + pi [cytoplasm] + progly [cytoplasm]. L-Prolinylglycine (Pro-Gly) transport via ABC system (periplasm), no gene assigned.
- na1 [periplasm] + pro-L [periplasm] → na1 [cytoplasm] + pro-L [cytoplasm]. Na+/Proline-L symporter (periplasm), no gene assigned.
- atp [cytoplasm] + h2o [cytoplasm] + ptrc [periplasm] → adp [cytoplasm] + h [cytoplasm] + pi [cytoplasm] + ptrc [cytoplasm]. putrescine transport via ABC system (periplasm) (EC 3.6.3.31), no gene assigned.
- orn [cytoplasm] + ptrc [periplasm] ⇌ orn [periplasm] + ptrc [cytoplasm]. putrescine/ornithine antiporter (periplasm), no gene assigned.
- arg-L [periplasm] + orn [cytoplasm] ⇌ arg-L [cytoplasm] + orn [periplasm]. arginine/ornithine antiporter (periplasm), no gene assigned.
- agm [cytoplasm] + arg-L [periplasm] ⇌ agm [periplasm] + arg-L [cytoplasm]. Arginine/agmatine antiport (periplasm), no gene assigned.
- arg-L [cytoplasm] + h [periplasm] → arg-L [periplasm] + h [cytoplasm]. L-arginine transport out via proton antiport (cytoplasm to periplasm), no gene assigned.
- arg-L [periplasm] + atp [cytoplasm] + h2o [cytoplasm] → adp [cytoplasm] + arg-L [cytoplasm] + h [cytoplasm] + pi [cytoplasm]. L-arginine transport via ABC system (periplasm) (EC 3.6.3.21), no gene assigned.
- atp [cytoplasm] + h2o [cytoplasm] + orn [periplasm] → adp [cytoplasm] + h [cytoplasm] + orn [cytoplasm] + pi [cytoplasm]. ornithine transport via ABC system (periplasm) (EC 3.6.3.21), no gene assigned.
- h [periplasm] + ptrc [periplasm] → h [cytoplasm] + ptrc [cytoplasm]. putrescine transport in via proton symport, no gene assigned.
- atp [cytoplasm] + h2o [cytoplasm] + rib-D [periplasm] → adp [cytoplasm] + h [cytoplasm] + pi [cytoplasm] + rib-D [cytoplasm]. D-ribose transport via ABC system (periplasm) (EC 3.6.3.17), no gene assigned.
- h [periplasm] + rmn [periplasm] → h [cytoplasm] + rmn [cytoplasm]. L-rhamnose transport via proton symport (periplasm), no gene assigned.
- h [periplasm] + ser-L [periplasm] ⇌ h [cytoplasm] + ser-L [cytoplasm]. L-serine reversible transport via proton symport (periplasm), no gene assigned.
- atp [cytoplasm] + h2o [cytoplasm] + spmd [periplasm] → adp [cytoplasm] + h [cytoplasm] + pi [cytoplasm] + spmd [cytoplasm]. spermidine transport via ABC system (periplasm) (EC 3.6.3.31), no gene assigned.
- dsbcox [periplasm] + dsbdrd [cytoplasm] → dsbcrd [periplasm] + dsbdox [cytoplasm]. thiol:disulfide reductase (DsbC), no gene assigned.
- dsbdrd [cytoplasm] + dsbgox [periplasm] → dsbdox [cytoplasm] + dsbgrd [periplasm]. thiol:disulfide reductase (DsbG), no gene assigned.
- h [periplasm] + thymd [periplasm] → h [cytoplasm] + thymd [cytoplasm]. thymidine transport in via proton symport (periplasm), no gene assigned.
- h [periplasm] + thym [cytoplasm] → h [cytoplasm] + thym [periplasm]. thymine transport out via proton antiport (periplasm), no gene assigned.
- h [periplasm] + trp-L [periplasm] ⇌ h [cytoplasm] + trp-L [cytoplasm]. L-tryptophan reversible transport via proton symport (periplasm), no gene assigned.
- h [periplasm] + tyr-L [periplasm] ⇌ h [cytoplasm] + tyr-L [cytoplasm]. L-tyrosine reversible transport via proton symport (periplasm), no gene assigned.
- h [periplasm] + ura [periplasm] → h [cytoplasm] + ura [cytoplasm]. uracil transport in via proton symport (periplasm), no gene assigned.
- urea [periplasm] ⇌ urea [cytoplasm]. Urea transport via facilitate diffusion (periplasm), no gene assigned.
- h [periplasm] + uri [periplasm] → h [cytoplasm] + uri [cytoplasm]. uridine transport in via proton symport (periplasm), no gene assigned.
- atp [cytoplasm] + h2o [cytoplasm] + val-L [periplasm] → adp [cytoplasm] + h [cytoplasm] + pi [cytoplasm] + val-L [cytoplasm]. L-valine transport via ABC system (periplasm), no gene assigned.
- h [periplasm] + val-L [periplasm] ⇌ h [cytoplasm] + val-L [cytoplasm]. L-valine reversible transport via proton symport (periplasm), no gene assigned.
- h [periplasm] + xan [periplasm] → h [cytoplasm] + xan [cytoplasm]. xanthine transport in via proton symport (periplasm), no gene assigned.
- xan [periplasm] ⇌ xan [cytoplasm]. xanthine reversible transport (periplasm), no gene assigned.
- h [periplasm] + xtsn [periplasm] ⇌ h [cytoplasm] + xtsn [cytoplasm]. Xanthosine transport via proton symport (periplasm), no gene assigned.
- h [periplasm] + xyl-D [periplasm] → h [cytoplasm] + xyl-D [cytoplasm]. D-xylose transport in via proton symport (periplasm), no gene assigned.
- h [periplasm] + xylu-L [periplasm] → h [cytoplasm] + xylu-L [cytoplasm]. L-xylulose transport in via proton symport (periplasm), no gene assigned.
- arab-L [periplasm] + h [periplasm] ⇌ arab-L [cytoplasm] + h [cytoplasm]. L-arabinose transport via proton symport (periplasm), no gene assigned.
- arab-L [cytoplasm] + h [periplasm] → arab-L [periplasm] + h [cytoplasm]. L-arabinose transport via proton antiport (periplasm), no gene assigned.
- 15dap [cytoplasm] + h [periplasm] + lys-L [periplasm] → 15dap [periplasm] + h [cytoplasm] + lys-L [cytoplasm]. Lysine/Cadaverine antiporter (periplasm), no gene assigned.
- h [periplasm] + lys-L [cytoplasm] → h [cytoplasm] + lys-L [periplasm]. L-lysine transport out via proton antiport (cytoplasm to periplasm), no gene assigned.
- atp [cytoplasm] + h2o [cytoplasm] + lys-L [periplasm] → adp [cytoplasm] + h [cytoplasm] + lys-L [cytoplasm] + pi [cytoplasm]. L-lysine transport via ABC system (periplasm) (EC 3.6.3.21), no gene assigned.
- h [periplasm] + lys-L [periplasm] → h [cytoplasm] + lys-L [cytoplasm]. L-lysine transport in via proton symport (periplasm), no gene assigned.
- atp [cytoplasm] + crn-D [periplasm] + h2o [cytoplasm] → adp [cytoplasm] + crn-D [cytoplasm] + h [cytoplasm] + pi [cytoplasm]. D-carnitine transport via ABC system (periplasm), no gene assigned.
- crn-D [cytoplasm] + crn [periplasm] → crn-D [periplasm] + crn [cytoplasm]. L-carnitine/D-carnitine antiporter (periplasm), no gene assigned.
- atp [cytoplasm] + cys-L [cytoplasm] + h2o [cytoplasm] → adp [cytoplasm] + cys-L [periplasm] + h [cytoplasm] + pi [cytoplasm]. L-cysteine export via ABC system (cytoplasm to periplasm) (EC 3.6.3.21), no gene assigned.
- atp [cytoplasm] + cys-L [periplasm] + h2o [cytoplasm] → adp [cytoplasm] + cys-L [cytoplasm] + h [cytoplasm] + pi [cytoplasm]. L-cysteine uptake via ABC system (periplasm) (EC 3.6.3.21), no gene assigned.
- cys-L [cytoplasm] → cys-L [periplasm]. L-cysteine export via facilitated transport, no gene assigned.
- for [periplasm] + h [periplasm] → for [cytoplasm] + h [cytoplasm]. formate transport via proton symport (uptake only, periplasm), no gene assigned.
- for [cytoplasm] → for [periplasm]. formate transport via diffusion (cytoplasm to periplasm), no gene assigned.
- atp [cytoplasm] + gthrd [cytoplasm] + h2o [cytoplasm] → adp [cytoplasm] + gthrd [periplasm] + h [cytoplasm] + pi [cytoplasm]. glutathione export via ABC system (cytoplasm to periplasm), no gene assigned.
- atp [cytoplasm] + gthrd [periplasm] + h2o [cytoplasm] → adp [cytoplasm] + gthrd [cytoplasm] + h [cytoplasm] + pi [cytoplasm]. Reduced glutathione via ABC system (periplasm), no gene assigned.
- h [cytoplasm] + indole [cytoplasm] → h [periplasm] + indole [periplasm]. Indole transport via proton symport, irreversible (periplasm), no gene assigned.
- h [periplasm] + indole [periplasm] ⇌ h [cytoplasm] + indole [cytoplasm]. Indole transport via proton symport, reversible (periplasm), no gene assigned.
- h [periplasm] + melib [periplasm] → h [cytoplasm] + melib [cytoplasm]. melibiose transport in via symport (periplasm), no gene assigned.
- h [periplasm] + melib [cytoplasm] → h [cytoplasm] + melib [periplasm]. melibiose transport in via antiport (periplasm), no gene assigned.
- atp [cytoplasm] + h2o [cytoplasm] + thr-L [periplasm] → adp [cytoplasm] + h [cytoplasm] + pi [cytoplasm] + thr-L [cytoplasm]. L-threonine transport via ABC system (periplasm), no gene assigned.
- h [periplasm] + thr-L [cytoplasm] → h [cytoplasm] + thr-L [periplasm]. L-threonine efflux transport via proton antiport (periplasm), no gene assigned.
- h [periplasm] + thr-L [periplasm] ⇌ h [cytoplasm] + thr-L [cytoplasm]. L-threonine reversible transport via proton symport (periplasm), no gene assigned.